Reaction: NADH + (11E,13Z)-icosa-11,14-dienoate = Eicosanal + NAD(+) + H2O
Not balanced or not checked.
Compounds:
- NADH (MNXM10; chebi:57945), C21H27N7O14P2, charge -2, SMILES NC(=O)C1=CN([C@@H]2O[C@H](COP(=O)([O-])OP(=O)([O-])OC[C@H]3O[C@@H](N4C=NC5=C4N=CN=C5N)[C@H](O)[C@@H]3O)[C@@H](O)[C@H]2O)C=CC1
- (11E,13Z)-icosa-11,14-dienoate (MNXM30419; metacycM:CPD-9844), C20H35O2, charge -1, SMILES CCCCCC/C=C\C=C\CCCCCCCCCC(=O)[O-]
- Eicosanal (MNXM51868; chebi:196292), C20H40O, charge 0, SMILES CCCCCCCCCCCCCCCCCCCC=O
- NAD(+) (MNXM8; chebi:57540), C21H26N7O14P2, charge -1, SMILES NC(=O)C1=CC=C[N+]([C@@H]2O[C@H](COP(=O)([O-])OP(=O)([O-])OC[C@H]3O[C@@H](N4C=NC5=C4N=CN=C5N)[C@H](O)[C@@H]3O)[C@@H](O)[C@H]2O)=C1
- H2O (WATER; mnx:WATER), H2O, charge 0, SMILES [H]O[H]

The same reaction in each source database:
- ModelSEED: H2O + NAD + eicosanal = NADH + 6 H+ + (11E,13Z)-eicosadienoate

Names: aldehyde dehydrogenase [NAD(P)+]; ALDEHYDE-DEHYDROGENASE-NADORNOP+-RXN.c.metaexp.CPD-7882_CPD-9844_NAD_NADH; ALDH; aldehyde:NAD(P)+ oxidoreductase; aldehyde dehydrogenase [NAD(P)(+)]
EC numbers: 1.2.1.5 (aldehyde dehydrogenase [NAD(P)(+)])
Source identifiers: ModelSEED rxn36555
MetaNetX MNXR181867
